Biosynthesis of Gra-4 in Burkholderia seminalis Bp9022

Organism: Burkholderia seminalis Bp9022 (NCBI taxon 488731)
Biosynthetic class: ribosomal, RiPP (RiPP type Graspetide; Modifications localized to "TxxKxxDD" shown in the "core" region above; Native "core" sequence is unknown.; precursor peptide DF048_RS17500, core GLDATTDTVMKWVDDGGTISKSRDDT)
Locus: QTQQ01000011.1, positions 120066-121412. Evidence linking the locus to the compound: Heterologous expression [doi:10.1038/s41467-022-33890-w]
Annotation: completeness complete, quality medium, entry retired (validation failed).

Leader peptide cleavage site is unknown. Characterized product is a trypsin digest of the modified precursor peptide.

Compounds
- Gra-4: C115H178N32O42S1, 2711.2497 Da; class Macrocyclic; moieties 2 macrolactone and 2 macrolactam modifications; structure evidence: Mass spectrometry [doi:10.1038/s41467-022-33890-w]; MS/MS [doi:10.1038/s41467-022-33890-w]; Chemical derivatisation [doi:10.1038/s41467-022-33890-w]

Annotated genes
- DF048_RS17500: Gra-4 precursor
- DF048_RS17495: Graspetide synthetase

References: doi:10.1038/s41467-022-33890-w